Glycolysis in Gracilaria gracilis (Red alga)

Class: Carbohydrate degradation

Sub-pathway: D-glyceraldehyde 3-phosphate from glycerone phosphate
Step 1 of 1: Triosephosphate isomerase, cytosolic, gene TPI1, UniProt P48492, EC 5.3.1.1
  D-glyceraldehyde 3-phosphate = dihydroxyacetone phosphate [RHEA:18585]
  Location: Cytoplasm

Sub-pathway: pyruvate from D-glyceraldehyde 3-phosphate
Step 1 of 5: Glyceraldehyde-3-phosphate dehydrogenase, cytosolic, gene GAPC, UniProt P54270, EC 1.2.1.12
  D-glyceraldehyde 3-phosphate + phosphate + NAD(+) = (2R)-3-phospho-glyceroyl phosphate + NADH + H(+) [RHEA:10300]
  Location: Cytoplasm
